Pentose phosphate pathway in Petrotoga mobilis (strain DSM 10674 / SJ95)

Class: Carbohydrate degradation

Sub-pathway: D-glyceraldehyde 3-phosphate and beta-D-fructose 6-phosphate from D-ribose 5-phosphate and D-xylulose 5-phosphate (non-oxidative stage)
Step 2 of 3: Transaldolase, gene tal (Pmob_1161), UniProt A9BHK7, EC 2.2.1.2
  D-sedoheptulose 7-phosphate + D-glyceraldehyde 3-phosphate = D-erythrose 4-phosphate + beta-D-fructose 6-phosphate [RHEA:17053]
  Location: Cytoplasm
  Evidence for the pathway: by sequence model
